Candidate Homo sapiens genes, from OCR of the figure and alias matching: IFNG, IFNGR1, AP3D1
Candidate Mus musculus genes, from OCR of the figure and alias matching: Ifng, Ifngr1, Ap3d1

Caption: Lysosomal sorting and degradation of palmitoylated IFNGR1. AP3D1 recognizes the palmitoylation signal and then binds and sorts palmitoylated IFNGR1 to lysosomes for degradation. Optineurin competes with AP3D1 for IFNGR1 binding and prevents IFNGR1 lysosomal sorting and degradation. The loss of optineurin impairs the integrity of the IFNγ signaling pathway in colorectal cancer. Low (left) and high (right) optineurin expression
Paper: IFNγ signaling integrity in colorectal cancer immunity and immunotherapy. Wan Du, et al. Cell Mol Immunol. 2022 Jan;19(1):23-32. PMC8752802, F3
Pathway figure: IFNG signaling integrity in colorectal cancer immunity and immunotherapy
